PLD2: innate immunity interactions
Curated in InnateDB. Organism: Homo sapiens.

- PLD2 interacts with RPTOR (physical association). anti tag coimmunoprecipitation, fibroblast, kidney cell line, PMID 16837165; affinity chromatography technology, PMID 16837165